RAE1
Organism: Homo sapiens
Protein name: mRNA export factor RAE1

Receptors in cell-cell communication lists:
1. KLRK1 (NKG2-D type II integral membrane protein): listed by ConnectomeDB2025; inferred from the human pair; PMID 10894171